Pathway: capsule polysaccharide biosynthesis
Organism: Staphylococcus aureus (strain COL)

Class: Capsule biogenesis

Member: Capsular polysaccharide biosynthesis protein CapA, gene capA (SACOL2687), UniProt Q5HCN3
  Location: Cell membrane; Multi-pass membrane protein
  Function: Required for the biosynthesis of type 1 capsular polysaccharide.
